Possible Mus musculus genes, matched automatically to the figure's text: pl, Hif1a, Pck2

Caption: Working model displaying current knowledge of the influences of metabolism in cardiomyocyte proliferation. Conditions of high oxygen tension, high reactive oxygen species (ROS) levels, and high rates of fatty acid and succinate oxidation impede cardiomyocyte proliferation. Conversely, hypoxia and associated upregulation of Hif1α support high rates of glycolysis, which appears to be required for myocyte division. Enzymes that can support biosynthetic pathways such as pyruvate kinase M2 (Pkm2) and phosphoenolpyruvate carboxykinase 2 (Pck2) have been shown to augment cardiomyocyte proliferative capacity. Other processes related to biosynthesis, such as the mevalonate pathway, protein O-GlcNAcylation, and NAD+ biosynthesis also appear to support a proliferative cardiomyocyte phenotype.
Paper: Metabolic Determinants of Cardiomyocyte Proliferation. Tamer M A Mohamed, et al. Stem Cells. ;40(5):458-467. PMC9156555, F3
Pathway figure: Metabolic Determinants of Cardiomyocyte Proliferation
